MNXR132620: reaction in the MetaNetX namespace

Reaction: pool = cyclin
Not balanced or not checked.
Compounds:
- pool (MNXM162314; sabiorkM:26534)
- cyclin (MNXM164691; sabiorkM:29843)

The same reaction in each source database:
- SABIO-RK 14096: pool = cyclin
